MNXR161444: Phospholipid: diacylglycerol acyltransferase (16:1(9Z)/14:0/18:2(9Z,12Z))

Reaction: 1,2-Diacyl-sn-glycerol(16:1(9Z)/14:0) (MNXM1091519) + Phosphatidylethanolamine(16:0/18:2(9Z,12Z)) (MNXM1093849) = Triacylglycerol (16:1(9Z)/14:0/18:2(9Z,12Z)) (MNXM1094188) + 1-hexadecanoyl-sn-glycero-3-phosphoethanolamine (MNXM32511)
Not balanced or not checked.
Compounds:
- 1,2-Diacyl-sn-glycerol(16:1(9Z)/14:0) (MNXM1091519; biggM:12dgr1619Z140)
- Phosphatidylethanolamine(16:0/18:2(9Z,12Z)) (MNXM1093849; biggM:pe160182n6)
- Triacylglycerol (16:1(9Z)/14:0/18:2(9Z,12Z)) (MNXM1094188; biggM:tag1619Z140182n6)
- 1-hexadecanoyl-sn-glycero-3-phosphoethanolamine (MNXM32511; chebi:73004), C21H44NO7P, charge 0, SMILES CCCCCCCCCCCCCCCC(=O)OC[C@@H](O)COP(=O)([O-])OCC[NH3+]

The same reaction in each source database:
- BiGG PLDAGAT_HDE_MYRS_LNA_PE_10_c (Phospholipid: diacylglycerol acyltransferase (16:1(9Z)/14:0/18:2(9Z,12Z))): 1-Acyl-sn-glycero-3-phosphoethanolamine (n-C16:0) + Triacylglycerol (16:1(9Z)/14:0/18:2(9Z,12Z)) = 1,2-Diacyl-sn-glycerol(16:1(9Z)/14:0) + Phosphatidylethanolamine(16:0/18:2(9Z,12Z))
